Oncostatin M: From Intracellular Signaling to Therapeutic Targets in Liver Cancer
Oncostatin M: From Intracellular Signaling to Therapeutic Targets in Liver Cancer. Alessandra Caligiuri, et al. Cancers (Basel). 2022 Sep;14(17):4211. PMC9454586, F2

Overview of the OSM signaling pathways. OSM–receptor hetero-dimerization drives JAKs’ recruitment. The C-terminal region of receptor types I and II contains tyrosine residues, which, phosphorylated by JAK1/2, act as a docking site for STAT1 and STAT3. OSM can also activate other downstream proteins such as ERK1/2, p38, JNK, the PI3K/Akt pathway, and PKCδ. OSM: oncostatin M; JAKs: Janus kinases; Erk1/2: extracellular-regulated kinase ½; PI3K: phosphatidylinositol 3-kinase; STAT: signal transducer and activator of transcription; JNK: Jun N-terminal kinase; PKC: protein kinase C.

Automatic matches of the figure's words to Homo sapiens gene names (unchecked): SOCS3, JAK1, STAT1, STAT3, JAK2, STAT6
Automatic matches of the figure's words to Mus musculus gene names (unchecked): Socs3, Jak1, Stat1, Stat3, Jak2, Stat6
